Complex: Mitochondrial respiratory chain complex III
Organism: Homo sapiens
Complex Portal accession: CPX-560
Also called: Ubiquinol-cytochrome c reductase complex; b6/f complex; bc1 complex; coenzyme Q-cytochrome c reductase; coenzyme QH2-cytochrome c reductase; complex III; coQH2-cytochrome c oxidoreductase; cyt bc1; Cyt bc1 complex; cytochrome b-c1 complex; cytochrome b-c2 complex; cytochrome bc1 complex; dihydrocoenzyme Q-cytochrome c reductase; f-b6 complex; hydroubiquinone c2 oxidoreductase; plastoquinol-plastocyanin oxidoreductase; QCR; QH2:cytochrome c oxidoreductase; quinol cyt. c oxidoreductase (bc1); quinol-cytochrome c oxidoreductase complex; reduced coenzyme Q-cytochrome c reductase; reduced ubiquinone-cytochrome c oxidoreductase; reduced ubiquinone-cytochrome c reductase; complex III (mitochondrial electron transport); respiratory complex III; ubihydroquinol:cytochrome c oxidoreductase; ubiquinol-cytochrome c oxidoreductase; ubiquinol-cytochrome c reductase; ubiquinol-cytochrome c reductase complex; ubiquinol-cytochrome c-2 oxidoreductase; ubiquinol-cytochrome c1 oxidoreductase; ubiquinol-cytochrome c2 reductase; ubiquinol:cytochrome c reductase; ubiquinol:ferricytochrome c oxidoreductase; ubiquinone-cytochrome b-c1 oxidoreductase; ubiquinone-cytochrome c oxidoreductase; ubiquinone-cytochrome c reductase; Mitochondrial electron transport complex III
Assembly: Undecamer

Key role in aerobic respiration, in which mitochondrial enzymes accept electrons from electron carriers reduced in glycolysis and the tricarboxylic acid cycle. Ubiquinol-cytochrome c reductase pumps protons into the intermembrane space, creating an electrochemical gradient. This is achieved by oxidizing ubiquinol (ubihydroquinone) which reacts from the membrane phase, reducing cytochrome c in the intermembrane space, and using the free energy change to transport H+ ions across the membrane from the matrix to the inter membrane space. Quinol oxidation occurs in a bifurcated reaction, in which one electron is transferred to a high potential chain and the other to a low potential chain. The high potential chain, consisting of the iron sulfur protein, cyt c1 and cyt c2, transfers the first electron from quinol to an acceptor (cytochrome oxidase). The low potential chain consists of two cyt b hemes, which serve as a pathway through which electrons are transferred across the coupling membrane.

Properties: Believed to act as a dimer which binds to a single molecule of cytochrome C.

Gene Ontology: respiratory chain complex III (GO:0045275); mitochondrial inner membrane (GO:0005743); ubiquinol-cytochrome-c reductase activity (GO:0008121); mitochondrial electron transport, ubiquinol to cytochrome c (GO:0006122); electron transfer activity (GO:0009055); cellular respiration (GO:0045333)

Components:
Fe2S2 iron-sulfur cluster (CHEBI:49601)
UQCRQ (Cytochrome b-c1 complex subunit 8, UniProt O14949), 1 copy
UQCR11 (Cytochrome b-c1 complex subunit 10, UniProt O14957), 1 copy
CYTB (Cytochrome b, UniProt P00156), 1 copy
UQCRH (Cytochrome b-c1 complex subunit 6, mitochondrial, UniProt P07919), 1 copy
CYC1 (Cytochrome c1, heme protein, mitochondrial, UniProt P08574), 1 copy
UQCRB (Cytochrome b-c1 complex subunit 7, UniProt P14927), 1 copy
UQCRC2 (Cytochrome b-c1 complex subunit 2, mitochondrial, UniProt P22695), 1 copy
UQCRC1 (Cytochrome b-c1 complex subunit 1, mitochondrial, UniProt P31930), 1 copy
UQCRFS1 processed chain (Cytochrome b-c1 complex subunit Rieske, mitochondrial, UniProt P47985-PRO_0000030664), 1 copy
UQCRFS1 processed chain (Cytochrome b-c1 complex subunit Rieske, mitochondrial, UniProt P47985-PRO_0000307241), 1 copy
UQCR10 (Cytochrome b-c1 complex subunit 9, UniProt Q9UDW1), 1 copy

EC: 7.1.1.8
Rhea reactions: RHEA:11484
Reactome: R-HSA-164317
EMDB maps: EMD-6774
hu.MAP: huMAP3_07497.1, huMAP3_06133.1, huMAP3_08223.1, huMAP3_02983.1
Evidence: physical interaction evidence used in manual assertion (ECO:0000353); wwpdb:5XTE
References: PMID 16937356, PMID 10066163, PMID 28844695